# Sodium proton exchanger (UniProt O97739, BMDBP02295)

Organism: Bos taurus
Type: enzyme
General function: Inorganic ion transport and metabolism

## Associated metabolites
Sodium